A molecular map in Homo sapiens.

Interactions:
- Acetyl-CoA [Mtochondrial matrix] + L-glutamate [Mtochondrial matrix] => CoA [Mtochondrial matrix] + Aspartate [Mtochondrial matrix] + N‑acetylglutamate [Mtochondrial matrix] (catalysed by NAGS [Mtochondrial matrix]; PMID 30194362)
- N‑acetylglutamate [Mtochondrial matrix] => N‑acetylglutamate [Mtochondrial matrix]
- CPS1 {apo} [Mtochondrial matrix] + N‑acetylglutamate [Mtochondrial matrix] => glycosylated CPS1:NAG (N‑acetylglutamate:CPS1 {apo}) [Mtochondrial matrix]
- glycosylated CPS1:NAG (N‑acetylglutamate:CPS1 {apo}) [Mtochondrial matrix] => glycosylated CPS1:NAG (N‑acetylglutamate:CPS1 {ligand-bound form}) [Mtochondrial matrix] (catalysed by glycosylated CPS1:NAG (N‑acetylglutamate:CPS1 {apo}) [Mtochondrial matrix])
- NH4+ [Mtochondrial matrix] + HCO3- [Mtochondrial matrix] + ATP [Mtochondrial matrix] => Carbamoyl phosphate [Mtochondrial matrix] + ADP [Mtochondrial matrix] + Pi [Mtochondrial matrix] (catalysed by glycosylated CPS1:NAG (N‑acetylglutamate:CPS1 {ligand-bound form}) [Mtochondrial matrix]; PMID 33317798)
- Carbamoyl phosphate [Mtochondrial matrix] + L-ornithine [Mtochondrial matrix] => L-citrulline [Mtochondrial matrix] + Pi [Mtochondrial matrix] (catalysed by OTC [Mtochondrial matrix]; PMID 30194362)
- L-citrulline [Mtochondrial matrix] => L-citrulline [Colon cancer cell] (catalysed by SLC25A15 [Mtochondrial matrix]; PMID 12807890)
- L-citrulline [Colon cancer cell] + Aspartate [Colon cancer cell] + ATP [Colon cancer cell] => Argininosuccinate [Colon cancer cell] + AMP [Colon cancer cell] + PPi [Colon cancer cell] (catalysed by ASS1 [Colon cancer cell]; PMID 30194362)
- Argininosuccinate [Colon cancer cell] => L-arginine [Colon cancer cell] + Fumarate [Colon cancer cell] (catalysed by ASL [Colon cancer cell]; PMID 30194362)
- L-arginine [Colon cancer cell] => Urea [Colon cancer cell] + L-ornithine [Colon cancer cell] (catalysed by ARG1 [Colon cancer cell]; PMID 30194362)
- L-ornithine [Colon cancer cell] => L-ornithine [Mtochondrial matrix] (catalysed by SLC25A15 [Mtochondrial matrix]; PMID 12807890)
- Aspartate [Mtochondrial matrix] => Aspartate [Colon cancer cell] (catalysed by SLC25A13 [Mtochondrial matrix]; PMID 30194362)
- ASS1 {ubiquitinated at K234} [Colon cancer cell] => (degraded) (catalysed by Proteosome [Colon cancer cell])
- LOC113230:LRPRC:TRAF2 complex (LOC113230 mRNA:LRPPRC:TRAF2) [Colon cancer cell] + ASS1 [Colon cancer cell] => LOC113230:LRPRC:TRAF2 complex (LOC113230 mRNA:LRPPRC:TRAF2:ASS1) [Colon cancer cell]
- LOC113230:LRPRC:TRAF2 complex (LOC113230 mRNA:LRPPRC:TRAF2:ASS1) [Colon cancer cell] + Ub [Colon cancer cell] => LOC113230:LRPRC:TRAF2 complex (ASS1 {ubiquitinated at K234}:LRPPRC:TRAF2:LOC113230 mRNA) [Colon cancer cell] (catalysed by LOC113230:LRPRC:TRAF2 complex (LOC113230 mRNA:LRPPRC:TRAF2:ASS1) [Colon cancer cell])
- LOC113230:LRPRC:TRAF2 complex (ASS1 {ubiquitinated at K234}:LRPPRC:TRAF2:LOC113230 mRNA) [Colon cancer cell] => ASS1 {ubiquitinated at K234} [Colon cancer cell] + LOC113230:LRPRC:TRAF2 complex (LOC113230 mRNA:LRPPRC:TRAF2) [Colon cancer cell]
- SNAI1 [Nucleus] + LOC113230 E-box promoter gene [Nucleus] => SNAI1:LOC113230 E-box promoter gene [Nucleus]
- LOC113230 gene [Nucleus] => LOC113230 mRNA [Nucleus] (inhibited by SNAI1:LOC113230 E-box promoter gene [Nucleus])
- LOC113230 mRNA [Nucleus] => LOC113230 mRNA [Colon cancer cell]
- LOC113230 mRNA [Colon cancer cell] + LRPPRC [Colon cancer cell] + TRAF2 [Colon cancer cell] => LOC113230:LRPRC:TRAF2 complex (LOC113230 mRNA:LRPPRC:TRAF2) [Colon cancer cell]

Genes: CPS1, ASS1, LRPPRC, TRAF2, SNAI1, SLC25A15, ASL, ARG1, OTC, NAGS, SLC25A13

Small molecules and drugs: N‑acetylglutamate, ATP, HCO3-, Pi, Carbamoyl phosphate, ADP, L-citrulline, Argininosuccinate, Fumarate, L-arginine, Urea, L-ornithine, Aspartate, AMP, PPi, NH4+, L-glutamate, Acetyl-CoA, CoA, Ub

Map: ass1-ubiquitination
Metabolism Regulation Maps.